Organism: Lysinibacillus sphaericus (strain C3-41)

Member: Phosphatidylglycerol--prolipoprotein diacylglyceryl transferase, gene lgt (Bsph_0435), UniProt B1HVP3, EC 2.5.1.145
  L-cysteinyl-[prolipoprotein] + a 1,2-diacyl-sn-glycero-3-phospho-(1'-sn-glycerol) = an S-1,2-diacyl-sn-glyceryl-L-cysteinyl-[prolipoprotein] + sn-glycerol 1-phosphate + H(+) [RHEA:56712]
  Location: Cell membrane; Multi-pass membrane protein
  Function: Catalyzes the transfer of the diacylglyceryl group from phosphatidylglycerol to the sulfhydryl group of the N-terminal cysteine of a prolipoprotein, the first step in the formation of mature lipoproteins.
  Evidence for the pathway: by sequence model

Pathway: lipoprotein biosynthesis (diacylglyceryl transfer) (protein modification) in Lysinibacillus sphaericus (strain C3-41).
